Regulog: GabR - Alcaligenaceae
Species: Alcaligenaceae
Database: RegPrecise 3
Biological process: Gamma-aminobutyrate utilization
Effector: Gamma-aminobutyric acid
Regulator family: GntR/MocR
Regulator type: Transcription factor
Genomes: Bordetella bronchiseptica RB50 (7 genes); Bordetella petrii DSM 12804 (7 genes); Bordetella avium 197N (10 genes)
Most common sites: TTGGTTC-(16)-GTGGTTC-(9)-GGGCCAT, GTGGCAC-(17)-TTGGACC-(8)-GTACCAA, GTGGCAC-(17)-TTGGATC-(8)-GTACCAA, GTGGCTA-(16)-CTGGCTA-(9)-GGGCCAG

Regulated gene orthologs, most conserved first:
- dppA (ABC-type peptide transporter, periplasmic oligopeptide-binding protein): 3 of 3 genomes (BB1884, Bpet3079, BAV2195)
- dppB (ABC-type peptide transport system permease protein): 3 of 3 genomes (BB1883, Bpet3080, BAV2196)
- dppC (ABC-type peptide transport system permease protein): 3 of 3 genomes (BB1882, Bpet3081, BAV2197)
- dppD (ABC-type peptide transporter, ATP-binding protein): 3 of 3 genomes (BB1881, Bpet3082, BAV2198)
- gabT2 (Gamma-aminobutyrate:alpha-ketoglutarate aminotransferase (EC 2.6.1.19)): 3 of 3 genomes (BB1880, Bpet3083, BAV2199)
- gabT (Gamma-aminobutyrate:alpha-ketoglutarate aminotransferase (EC 2.6.1.19)): 3 of 3 genomes (BB1807, Bpet3403, BAV2548)
- gabD (Succinate-semialdehyde dehydrogenase [NADP+] (EC 1.2.1.16)): 3 of 3 genomes (BB1806, Bpet3404, BAV2549)
- argE (Acetylornithine deacetylase (EC 3.5.1.16)): 1 of 3 genomes (BAV0460)
- gabT3 (Gamma-aminobutyrate:alpha-ketoglutarate aminotransferase (EC 2.6.1.19)): 1 of 3 genomes (BAV0462)
